Pathway figure: Transcriptome plasticity underlying plant root colonization and insect invasion by Pseudomonas protegens
Paper: Transcriptome plasticity underlying plant root colonization and insect invasion by Pseudomonas protegens. Pilar Vesga, et al. ISME J. 2020 Nov;14(11):2766-2782. PMC7784888, F7

Caption: In the proposed pathogenesis model, the insect immune response is marked in blue, CHA0 factors emerging from this study in dark green and factors shown to be involved in P. protegens CHA0 insecticidal activity in previous studies in pink. As described previously by Engel and Moran [], in the event of a pathogen invasion, the insect will detect the presence of proteoglycans or other bacterial components that will trigger the immune response. The gut epithelium activates the production of reactive oxygen and nitrogen species (ROS and RNS) through the DUOX membrane oxidases and antimicrobial peptides (AMPs) through the IMD pathway. If the signal reaches the insect fat body, the Toll pathway will activate the production of AMPs as well [, ]. We hypothesize the following infection process: CHA0 is taken up by an insect feeding on plant colonized by the bacterium. In the gut, the bacterium faces the first line of the insect defense and has to compete with the resident microflora. Amidase activity degrading proteoglycan residues from the cell wall helps P. protegens CHA0 to avoid recognition by the immune system. The bacterium further uses oxidoreductases and the Pap protein to protect itself against reactive oxygen and nitrogen species. Nitrogen transporters might capture nitrogenous compounds resulting from the interaction of RNS and ROS. In order to better survive this adverse and stressful environment, it is possible that P. protegens CHA0 activates transposases for genomic rearrangements in order to increase its genomic variability. The bacterial cells can resist AMPs thanks to the O-polysaccharide conformation of its surface []. CHA0 also produces antimicrobial compounds as shown here and in Flury et al. [] and it uses the type VI secretion system (T6SS) to fight the microflora of the insect or other ingested bacteria. For breaching the gut epithelium, we propose the following scenario: to adhere to the surface of the peritrophic matrix, CHA0 uses the cyclic lipopeptide surfactant orfamide A []. Then, the chitinase disrupts the chitinous peritrophic matrix []. P. protegens CHA0 may use the phospholipase PlcN to release nutrients from the mucus layer or to damage the epithelial cells [, ] and exopolysaccharides to establish in the epithelium []. Subsequently, the production of different two-partner secretion proteins (TPS) triggers host cell death and disrupts the cadherin junctions between epithelial cells. This will allow the bacteria to transmigrate into the hemocoel. Here CHA0 has to resist phagocytosis by granulocytes, encapsulation by plasmatocytes, melanin coating by oenocytoids and AMPs produced by the fat body [, ]. To fight the immune cells, CHA0 might use the FitD toxin [], hydrogen cyanide (HCN) [], and the TpsA proteins which, in combination with the bacterial multiplication, will finally lead to the death of the insect.
